Organism: Pseudomonas aeruginosa PAO1
Location: Unknown
Specific function: sequence-specific DNA binding, DNA binding

Protein: probable transcriptional regulator (PA4077)